Model recapitulating the role played by HUWE1 in regulating Shoc2-supported ERK1/2 activity
HUWE1 Is a Molecular Link Controlling RAF-1 Activity Supported by the Shoc2 Scaffold. Eun Ryoung Jang, et al. Mol Cell Biol. 2014 Oct;34(19):3579-3593. PMC4187736, FIG 11

Model recapitulating the role played by HUWE1 in regulating Shoc2-supported ERK1/2 activity. (A) Shoc2 incorporates the E3 ligase HUWE1 into the Ras and RAF-1 signaling complex. HUWE1-mediated ubiquitination of Shoc2 is necessary for the ubiquitination of RAF-1 and fine-tuning of RAF-1 activity and/or its levels in the complex. The identities of the deubiquitinating enzyme (DUB) and the E2 ubiquitin ligase (E2) allowing transient ubiquitination of Shoc2 remain to be determined. (B) The absence of HUWE1 impedes mechanisms modulating the activity of the ERK1/2 pathway.

Text mining of the figure suggests these Homo sapiens genes: SHOC2, EGF, HUWE1
